Cadmium (part 7 of 30)
Mus musculus, Comparative Toxicogenomics Database, MeSH D002104

- Curcumin inhibits the reaction [[Cadmium Chloride results in increased abundance of Cadmium] which results in decreased expression of DCX protein] (PMID 32735850)
- Pioglitazone inhibits the reaction [[Cadmium Chloride results in increased abundance of Cadmium] which results in decreased expression of DCX protein] (PMID 32735850)
- [Cadmium Chloride results in increased abundance of Cadmium] which results in increased expression of DCXR mRNA (PMID 37236586)
- [Cadmium Chloride results in increased abundance of Cadmium] which results in decreased expression of DDC mRNA (PMID 37236586)
- 1,2-bis(2-aminophenoxy)ethane N,N,N',N'-tetraacetic acid acetoxymethyl ester inhibits the reaction [Cadmium results in increased expression of DDIT3 protein] (PMID 19442655)
- 1,2-bis(2-aminophenoxy)ethane-N,N,N',N'-tetraacetic acid inhibits the reaction [Cadmium results in increased expression of DDIT3 protein] (PMID 29111403)
- Acetylcysteine inhibits the reaction [Cadmium results in increased expression of DDIT3 protein] (PMID 29111403)
- [Cadmium Chloride results in increased abundance of Cadmium] which results in increased expression of DDIT3 protein (PMID 37261864)
- [Egtazic Acid co-treated with 1,2-bis(2-aminophenoxy)ethane-N,N,N',N'-tetraacetic acid] inhibits the reaction [Cadmium results in increased expression of DDIT3 protein] (PMID 29111403)
- Egtazic Acid inhibits the reaction [Cadmium results in increased expression of DDIT3 protein] (PMID 29111403)
- O(2)-vinyl-1-(pyrrolidin-1-yl)diazen-1-ium-1,2-diolate inhibits the reaction [Cadmium results in increased expression of DDIT3 mRNA] (PMID 15010501)
- [Cadmium Chloride results in increased abundance of Cadmium] which results in decreased expression of DDIT4 mRNA (PMID 37236586)
- [Cadmium Chloride results in increased abundance of Cadmium] which results in increased expression of DDO mRNA (PMID 37236586)
- [Cadmium Chloride results in increased abundance of Cadmium] which results in decreased expression of DDOST mRNA (PMID 37236586)
- [Cadmium Chloride results in increased abundance of Cadmium] which results in decreased expression of DDR2 mRNA (PMID 37236586)
- [Cadmium Chloride results in increased abundance of Cadmium] which results in increased expression of DDRGK1 mRNA (PMID 37325564)
- [Cadmium Chloride results in increased abundance of Cadmium] which affects the expression of DDX10 mRNA (PMID 37236586)
- [Cadmium Chloride results in increased abundance of Cadmium] which results in decreased expression of DDX17 mRNA (PMID 28111341, 37325564)
- [Cadmium Chloride results in increased abundance of Cadmium] which results in decreased expression of DDX20 mRNA (PMID 37236586)
- [Cadmium Chloride results in increased abundance of Cadmium] which results in decreased expression of DDX21 mRNA (PMID 37236586)
- [Cadmium Chloride results in increased abundance of Cadmium] which results in increased expression of DDX21 mRNA (PMID 37325564)
- [Cadmium Chloride results in increased abundance of Cadmium] which results in decreased expression of DDX3X mRNA (PMID 37236586)
- [Cadmium Chloride results in increased abundance of Cadmium] which results in increased expression of DDX3X mRNA (PMID 37325564)
- [Cadmium co-treated with Dietary Fats] results in decreased expression of DDX4 protein (PMID 36084736)
- [Cadmium Chloride results in increased abundance of Cadmium] which results in decreased expression of DDX5 mRNA (PMID 37236586)
- [Cadmium Chloride results in increased abundance of Cadmium] which results in increased expression of DDX60 mRNA (PMID 37236586)
- [Cadmium Chloride results in increased abundance of Cadmium] which results in increased oxidation of DECR1 protein (PMID 30529385)
- [Cadmium Chloride results in increased abundance of Cadmium] which results in increased expression of DECR2 mRNA (PMID 37236586)
- [Cadmium Chloride results in increased abundance of Cadmium] which affects the expression of DEDD mRNA (PMID 28111341)
- [Cadmium Chloride results in increased abundance of Cadmium] which results in increased expression of DEFB19 mRNA (PMID 28111341)
- [Cadmium Chloride results in increased abundance of Cadmium] which results in increased expression of DEGS1L mRNA (PMID 37236586)
- [Cadmium Chloride results in increased abundance of Cadmium] which results in increased expression of DELE1 mRNA (PMID 37236586)
- [Cadmium Chloride results in increased abundance of Cadmium] which results in decreased expression of DENND10 mRNA (PMID 37236586)
- [Cadmium Chloride results in increased abundance of Cadmium] which results in decreased expression of DENND1B mRNA (PMID 28111341)
- [Cadmium Chloride results in increased abundance of Cadmium] which results in decreased expression of DENND2B mRNA (PMID 37236586)
- [Cadmium Chloride results in increased abundance of Cadmium] which results in increased expression of DENND4C mRNA (PMID 37236586)
- [Cadmium Chloride results in increased abundance of Cadmium] which affects the expression of DENND6A mRNA (PMID 37236586)
- [Cadmium Chloride results in increased abundance of Cadmium] which results in decreased expression of DENND6A mRNA (PMID 28111341)
- [Cadmium Chloride results in increased abundance of Cadmium] which results in decreased expression of DENND6B mRNA (PMID 37325564)
- [Cadmium Chloride results in increased abundance of Cadmium] which results in increased expression of DERL2 mRNA (PMID 37236586)
- [Cadmium Chloride results in increased abundance of Cadmium] which results in increased expression of DES mRNA (PMID 37236586)
- [Carbon Tetrachloride co-treated with Cadmium] results in increased expression of DES protein (PMID 33866181)
- [Cadmium Chloride results in increased abundance of Cadmium] which results in decreased expression of DESI2 mRNA (PMID 37236586)
- [Cadmium Chloride results in increased abundance of Cadmium] which results in increased expression of DGAT2 mRNA (PMID 33259630, 37236586)
- [Cadmium Chloride results in increased abundance of Cadmium] which results in increased expression of DGKD mRNA (PMID 37236586)
- [Cadmium Chloride results in increased abundance of Cadmium] which results in decreased expression of DHCR24 mRNA (PMID 37325564)
- [Cadmium Chloride results in increased abundance of Cadmium] which results in increased expression of DHCR24 mRNA (PMID 37236586)
- [Cadmium Chloride results in increased abundance of Cadmium] which results in increased expression of DHODH mRNA (PMID 37236586)
- [Cadmium Chloride results in increased abundance of Cadmium] which results in increased expression of DHRS1 mRNA (PMID 37236586)
- [Cadmium Chloride results in increased abundance of Cadmium] which results in increased expression of DHRS3 mRNA (PMID 37236586)
- [Cadmium Chloride results in increased abundance of Cadmium] which results in increased expression of DHRS4 mRNA (PMID 37236586)
- [Cadmium Chloride results in increased abundance of Cadmium] which results in increased expression of DHX15 mRNA (PMID 37236586)
- [Cadmium Chloride results in increased abundance of Cadmium] which results in decreased expression of DHX30 mRNA (PMID 28111341)
- [Cadmium Chloride results in increased abundance of Cadmium] which results in increased expression of DHX34 mRNA (PMID 37236586)
- [Cadmium Chloride results in increased abundance of Cadmium] which results in decreased expression of DHX35 mRNA (PMID 37236586)
- [Cadmium Chloride results in increased abundance of Cadmium] which results in increased expression of DHX36 mRNA (PMID 37325564)
- [Cadmium Chloride results in increased abundance of Cadmium] which results in decreased expression of DHX40 mRNA (PMID 37236586)
- [Cadmium Chloride results in increased abundance of Cadmium] which results in increased expression of DHX57 mRNA (PMID 37236586)
- [Cadmium Chloride results in increased abundance of Cadmium] which results in increased expression of DIDO1 mRNA (PMID 28111341)
- [Cadmium Chloride results in increased abundance of Cadmium] which results in decreased expression of DIMT1 mRNA (PMID 37236586)
- [Cadmium Chloride results in increased abundance of Cadmium] which results in increased expression of DIO1 mRNA (PMID 37236586)
- [Cadmium Chloride results in increased abundance of Cadmium] which results in increased expression of DIP2A mRNA (PMID 37236586)
- [Cadmium Chloride results in increased abundance of Cadmium] which results in decreased expression of DIPK1A mRNA (PMID 37236586)
- [Cadmium Chloride results in increased abundance of Cadmium] which results in increased expression of DIPK1A mRNA (PMID 28111341)
- [Cadmium Chloride results in increased abundance of Cadmium] which results in increased expression of DIRAS2 mRNA (PMID 37325564)
- [Cadmium Chloride results in increased abundance of Cadmium] which results in decreased expression of DKK4 mRNA (PMID 37236586)
- [Cadmium Chloride results in increased abundance of Cadmium] which results in decreased expression of DLAT mRNA (PMID 37236586)
- [Cadmium Chloride results in increased abundance of Cadmium] which results in increased oxidation of DLAT protein (PMID 30529385)
- [Cadmium Chloride results in increased abundance of Cadmium] which results in increased expression of DLD mRNA (PMID 37325564)
- [Cadmium Chloride results in increased abundance of Cadmium] which results in increased oxidation of DLD protein (PMID 30529385)
- Cadmium results in increased phosphorylation of and results in decreased activity of DLD protein (PMID 27289041)
- [Cadmium Chloride results in increased abundance of Cadmium] which affects the expression of DLEC1 mRNA (PMID 37236586)
- [Cadmium Chloride results in increased abundance of Cadmium] which results in increased expression of DLEU2 mRNA (PMID 37236586)
- [Cadmium Chloride results in increased abundance of Cadmium] which results in decreased expression of DLG1 mRNA (PMID 37236586)
- [Cadmium Chloride results in increased abundance of Cadmium] which results in increased expression of DLGAP4 mRNA (PMID 28111341)
- [Cadmium Chloride results in increased abundance of Cadmium] which results in increased expression of DLL4 mRNA (PMID 37236586)
- [Cadmium Chloride results in increased abundance of Cadmium] which results in decreased expression of DMAP1 mRNA (PMID 37236586)
- [Cadmium co-treated with Dietary Fats] results in decreased expression of DMC1 mRNA (PMID 36084736)
- [Cadmium Chloride results in increased abundance of Cadmium] which results in increased expression of DMD mRNA (PMID 37236586)
- [Cadmium Chloride results in increased abundance of Cadmium] which results in decreased expression of DMGDH mRNA (PMID 37325564)
- [Cadmium Chloride results in increased abundance of Cadmium] which results in decreased expression of DMPK mRNA (PMID 37325564)
- [Cadmium Chloride results in increased abundance of Cadmium] which affects the expression of DMTF1 mRNA (PMID 28111341)
- [Cadmium Chloride results in increased abundance of Cadmium] which results in decreased expression of DMTF1 mRNA (PMID 37236586)
- [Cadmium Chloride results in increased abundance of Cadmium] which results in decreased expression of DMWD mRNA (PMID 37325564)
- [Cadmium Chloride results in increased abundance of Cadmium] which results in decreased expression of DMXL1 mRNA (PMID 37236586)
- [Cadmium Chloride results in increased abundance of Cadmium] which results in decreased expression of DMXL2 mRNA (PMID 37236586)
- [Cadmium Chloride results in increased abundance of Cadmium] which results in decreased expression of DNA2 mRNA (PMID 37236586, 37325564)
- [Cadmium Chloride results in increased abundance of Cadmium] which results in decreased expression of DNAAF10 mRNA (PMID 37236586)
- [Cadmium Chloride results in increased abundance of Cadmium] which results in increased expression of DNAJA2 mRNA (PMID 37325564)
- [Cadmium Chloride results in increased abundance of Cadmium] which results in increased expression of DNAJB1 mRNA (PMID 37236586)
- [Cadmium Chloride results in increased abundance of Cadmium] which results in increased expression of DNAJB2 mRNA (PMID 37236586)
- [Cadmium Chloride results in increased abundance of Cadmium] which results in increased expression of DNAJC10 mRNA (PMID 37325564)
- [Cadmium Chloride results in increased abundance of Cadmium] which results in decreased expression of DNAJC18 mRNA (PMID 37236586)
- [Cadmium Chloride results in increased abundance of Cadmium] which results in increased expression of DNAJC19 mRNA (PMID 37236586)
- [Cadmium Chloride results in increased abundance of Cadmium] which results in decreased expression of DNAJC2 mRNA (PMID 37236586)
- [Cadmium Chloride results in increased abundance of Cadmium] which results in decreased expression of DNAJC21 mRNA (PMID 37236586)
- [Cadmium Chloride results in increased abundance of Cadmium] which results in decreased expression of DNAJC25 mRNA (PMID 37236586)
- [Cadmium Chloride results in increased abundance of Cadmium] which affects the expression of DNAJC28 mRNA (PMID 37236586)
- [Cadmium Chloride results in increased abundance of Cadmium] which results in decreased expression of DNAJC3 mRNA (PMID 37236586)
- [Cadmium Chloride results in increased abundance of Cadmium] which results in decreased expression of DNAJC30 mRNA (PMID 37236586)
- [Cadmium Chloride results in increased abundance of Cadmium] which results in increased expression of DNAJC5 mRNA (PMID 37325564)
- [Cadmium Chloride results in increased abundance of Cadmium] which results in increased expression of DNAJC8 mRNA (PMID 37236586)
- [Cadmium Chloride results in increased abundance of Cadmium] which results in increased expression of DNASE1 mRNA (PMID 37236586)
- [Tetradecanoylphorbol Acetate co-treated with [Cadmium Chloride results in increased abundance of Cadmium]] affects the expression of DNER mRNA (PMID 31904401)
- [Cadmium Chloride results in increased abundance of Cadmium] which results in decreased expression of DNHD1 mRNA (PMID 37325564)
- [Cadmium Chloride results in increased abundance of Cadmium] which results in decreased expression of DNLZ mRNA (PMID 37236586)
- [Cadmium Chloride results in increased abundance of Cadmium] which results in increased expression of DNM1 mRNA (PMID 37325564)
- [Cadmium Chloride results in increased abundance of Cadmium] which results in decreased expression of DNM1L mRNA (PMID 37236586)
- [Cadmium Chloride results in increased abundance of Cadmium] which results in increased expression of DNM1L protein (PMID 34952138)
- [Cadmium Chloride results in increased abundance of Cadmium] which results in increased expression of DNM2 mRNA (PMID 37236586)
- [Cadmium Chloride results in increased abundance of Cadmium] which results in decreased expression of DNMBP mRNA (PMID 37236586)
- [Cadmium Chloride results in increased abundance of Cadmium] which results in decreased expression of DNMT1 mRNA (PMID 28111341)
- [Cadmium Chloride results in increased abundance of Cadmium] which results in increased expression of DNTTIP2 mRNA (PMID 37325564)
- [Cadmium Chloride results in increased abundance of Cadmium] which results in increased expression of DOCK1 mRNA (PMID 37236586)
- [Cadmium Chloride results in increased abundance of Cadmium] which results in increased expression of DOCK8 mRNA (PMID 37236586)
- [Cadmium Chloride results in increased abundance of Cadmium] which results in increased expression of DOCK9 mRNA (PMID 37236586)
- [Cadmium Chloride results in increased abundance of Cadmium] which results in increased expression of DOLPP1 mRNA (PMID 37236586)
- [Cadmium Chloride results in increased abundance of Cadmium] which results in increased expression of DONSON mRNA (PMID 37236586)
- [Cadmium Chloride results in increased abundance of Cadmium] which results in decreased expression of DOP1A mRNA (PMID 37236586)
- [Cadmium Chloride results in increased abundance of Cadmium] which results in increased expression of DOP1B mRNA (PMID 37236586)
- [Cadmium Chloride results in increased abundance of Cadmium] which results in decreased expression of DOXL2 mRNA (PMID 37325564)
- [Cadmium Chloride results in increased abundance of Cadmium] which results in increased expression of DPEP2 mRNA (PMID 37325564)
- [Cadmium Chloride results in increased abundance of Cadmium] which results in decreased expression of DPF3 mRNA (PMID 37236586)
- [Cadmium Chloride results in increased abundance of Cadmium] which results in decreased expression of DPH1 mRNA (PMID 37236586)
- [Cadmium Chloride results in increased abundance of Cadmium] which results in increased expression of DPM3 mRNA (PMID 37236586)
- [Cadmium Chloride results in increased abundance of Cadmium] which results in decreased expression of DPP4 mRNA (PMID 28111341)
- [Cadmium Chloride results in increased abundance of Cadmium] which results in increased expression of DPP4 mRNA (PMID 37236586)
- [Cadmium Chloride results in increased abundance of Cadmium] which results in decreased expression of DPP9 mRNA (PMID 37236586)
- [Cadmium Chloride results in increased abundance of Cadmium] which results in decreased expression of DPPA5A mRNA (PMID 37325564)
- [Cadmium Chloride results in increased abundance of Cadmium] which results in decreased expression of DPY19L1 mRNA (PMID 37236586)
- [Cadmium Chloride results in increased abundance of Cadmium] which results in increased expression of DPY19L3 mRNA (PMID 37236586)
- [Cadmium Chloride results in increased abundance of Cadmium] which results in decreased expression of DPY19L4 mRNA (PMID 37236586)
- [Cadmium Chloride results in increased abundance of Cadmium] which results in increased expression of DPYS mRNA (PMID 37236586)
- [Cadmium Chloride results in increased abundance of Cadmium] which results in increased expression of DQX1 mRNA (PMID 37236586)
- [Cadmium Chloride results in increased abundance of Cadmium] which results in increased expression of DR1 mRNA (PMID 37325564)
- [Cadmium Chloride results in increased abundance of Cadmium] which results in increased expression of DRAXIN mRNA (PMID 36114956)
- [Cadmium Chloride results in increased abundance of Cadmium] which results in decreased expression of DRD4 mRNA (PMID 37325564)
- [Cadmium Chloride results in increased abundance of Cadmium] which results in decreased expression of DRP2 mRNA (PMID 37325564)
- [Cadmium Chloride results in increased abundance of Cadmium] which results in increased expression of DSC2 mRNA (PMID 37236586)
- [Cadmium Chloride results in increased abundance of Cadmium] which results in increased expression of DSG1C mRNA (PMID 37236586)
- [Cadmium Chloride results in increased abundance of Cadmium] which results in decreased expression of DSTYK mRNA (PMID 28111341)
- [Cadmium Chloride results in increased abundance of Cadmium] which results in increased expression of DSTYK mRNA (PMID 37236586)
- [Cadmium Chloride results in increased abundance of Cadmium] which results in increased expression of DTNA mRNA (PMID 37325564)
- [Cadmium Chloride results in increased abundance of Cadmium] which results in decreased expression of DTX3L mRNA (PMID 37325564)
- [Cadmium Chloride results in increased abundance of Cadmium] which results in increased expression of DTX3L mRNA (PMID 37236586)
- [Cadmium Chloride results in increased abundance of Cadmium] which results in decreased expression of DTX4 mRNA (PMID 37236586)
- [Cadmium Chloride results in increased abundance of Cadmium] which results in increased expression of DUSP10 mRNA (PMID 28111341)
- [Cadmium Chloride results in increased abundance of Cadmium] which results in decreased expression of DUSP16 mRNA (PMID 37236586)
- [Cadmium Chloride results in increased abundance of Cadmium] which results in decreased expression of DUSP8 mRNA (PMID 37236586)
- [Cadmium Chloride results in increased abundance of Cadmium] which affects the expression of DXO mRNA (PMID 37236586)
- [Cadmium Chloride results in increased abundance of Cadmium] which results in decreased expression of DYNLL1 mRNA (PMID 37236586)
- [Cadmium Chloride results in increased abundance of Cadmium] which results in decreased expression of DYNLT2A2 mRNA (PMID 28111341)
- [Cadmium Chloride results in increased abundance of Cadmium] which results in decreased expression of DZIP3 mRNA (PMID 37325564)
- [Cadmium Chloride results in increased abundance of Cadmium] which affects the expression of E2F1 mRNA (PMID 28111341)
- [Cadmium Chloride results in increased abundance of Cadmium] which results in increased expression of EAR1 mRNA (PMID 37325564)
- [Cadmium Chloride results in increased abundance of Cadmium] which results in increased expression of EAR2 mRNA (PMID 37325564)
- [Tetradecanoylphorbol Acetate co-treated with [Cadmium Chloride results in increased abundance of Cadmium]] affects the expression of EAR2 mRNA (PMID 31904401)
- [Cadmium Chloride results in increased abundance of Cadmium] which results in decreased expression of EBNA1BP2 mRNA (PMID 37236586)
- [Cadmium Chloride results in increased abundance of Cadmium] which results in increased expression of ECH1 mRNA (PMID 37236586)
- [Cadmium Chloride results in increased abundance of Cadmium] which results in decreased expression of ECHDC2 mRNA (PMID 37236586)
- [Cadmium Chloride results in increased abundance of Cadmium] which results in increased expression of ECI1 mRNA (PMID 37236586)
- [Cadmium Chloride results in increased abundance of Cadmium] which results in increased oxidation of ECI1 protein (PMID 30529385)
- [Cadmium Chloride results in increased abundance of Cadmium] which results in increased expression of ECPAS mRNA (PMID 28111341)
- [Cadmium Chloride results in increased abundance of Cadmium] which results in decreased expression of EEA1 mRNA (PMID 37236586)
- [Cadmium Chloride results in increased abundance of Cadmium] which results in decreased expression of EEF1D mRNA (PMID 37236586)
- [Cadmium Chloride results in increased abundance of Cadmium] which results in increased expression of EEF1E1 mRNA (PMID 37236586, 37325564)
- [Cadmium Chloride results in increased abundance of Cadmium] which results in increased expression of EEF2K mRNA (PMID 37236586)
- [Cadmium Chloride results in increased abundance of Cadmium] which results in increased expression of EEIG1 mRNA (PMID 37236586)
- [Cadmium Chloride results in increased abundance of Cadmium] which results in increased expression of EEPD1 mRNA (PMID 37236586)
- [Tetradecanoylphorbol Acetate co-treated with [Cadmium Chloride results in increased abundance of Cadmium]] affects the expression of EFEMP1 mRNA (PMID 31904401)
- [Cadmium Chloride results in increased abundance of Cadmium] which results in decreased expression of EFHD1 mRNA (PMID 37325564)
- [Cadmium Chloride results in increased abundance of Cadmium] which affects the expression of EFNB2 mRNA (PMID 36114956)
- [Cadmium Chloride results in increased abundance of Cadmium] which results in increased expression of EFNB2 mRNA (PMID 37236586)
- [Cadmium Chloride results in increased abundance of Cadmium] which results in decreased expression of EFS mRNA (PMID 37325564)
- [Cadmium Chloride results in increased abundance of Cadmium] which results in decreased expression of EFTUD2 mRNA (PMID 37236586)
- [Cadmium Chloride results in increased abundance of Cadmium] which results in decreased expression of EGFR mRNA (PMID 37236586)
- [Cadmium co-treated with Carbon Tetrachloride] results in increased phosphorylation of EGFR protein (PMID 33866181)
- [Cadmium Chloride results in increased abundance of Cadmium] which results in increased expression of EGR1 mRNA (PMID 37236586)
- [Cadmium Chloride results in increased abundance of Cadmium] which results in increased expression of EGR3 mRNA (PMID 28111341)
- [Cadmium Chloride results in increased abundance of Cadmium] which results in increased expression of EHD2 mRNA (PMID 37236586)
- [Cadmium Chloride results in increased abundance of Cadmium] which results in increased expression of EHD3 mRNA (PMID 37236586)
- [Cadmium Chloride results in increased abundance of Cadmium] which results in increased expression of EHHADH mRNA (PMID 38382403)
- [Cadmium Chloride results in increased abundance of Cadmium] which results in increased expression of EHMT1 mRNA (PMID 37236586)
- [Cadmium Chloride results in increased abundance of Cadmium] which results in decreased expression of EHMT2 mRNA (PMID 37325564)
- [Cadmium Chloride results in increased abundance of Cadmium] which results in increased expression of EHMT2 mRNA (PMID 28111341, 37236586)
- [Cadmium Chloride results in increased abundance of Cadmium] which results in decreased expression of EID2B mRNA (PMID 37236586)
- [Cadmium Chloride results in increased abundance of Cadmium] which results in decreased expression of EIF1A mRNA (PMID 37236586)
- [Cadmium Chloride results in increased abundance of Cadmium] which results in increased expression of EIF1A mRNA (PMID 37325564)
- Acetylcysteine inhibits the reaction [[Cadmium Chloride results in increased abundance of Cadmium] which results in increased phosphorylation of EIF2A protein] (PMID 29373603)
- [Cadmium Chloride results in increased abundance of Cadmium] which results in increased expression of EIF2A protein (PMID 37261864)
- [Cadmium Chloride results in increased abundance of Cadmium] which results in increased phosphorylation of EIF2A protein (PMID 29373603)
- [Cadmium Chloride results in increased abundance of Cadmium] which results in decreased expression of EIF2B2 mRNA (PMID 37236586)
- [Cadmium Chloride results in increased abundance of Cadmium] which results in increased expression of EIF2S2 mRNA (PMID 37325564)
- [Cadmium Chloride results in increased abundance of Cadmium] which results in decreased expression of EIF3A mRNA (PMID 37236586)
- [Cadmium Chloride results in increased abundance of Cadmium] which results in increased expression of EIF3E mRNA (PMID 37325564)
- [Cadmium Chloride results in increased abundance of Cadmium] which results in decreased expression of EIF3J2 mRNA (PMID 37236586)
- [Cadmium Chloride results in increased abundance of Cadmium] which results in increased expression of EIF3M mRNA (PMID 37325564)
- [Cadmium Chloride results in increased abundance of Cadmium] which results in decreased expression of EIF4A2 mRNA (PMID 28111341)
- [Cadmium Chloride results in increased abundance of Cadmium] which results in decreased expression of EIF4E mRNA (PMID 37236586)
- [Cadmium Chloride results in increased abundance of Cadmium] which results in decreased expression of EIF4EBP1 mRNA (PMID 37236586)
- [Cadmium Chloride results in increased abundance of Cadmium] which results in increased expression of EIF4EBP2 mRNA (PMID 37236586)
- [Cadmium Chloride results in increased abundance of Cadmium] which results in decreased expression of EIF4EBP3 mRNA (PMID 37236586)
- [Cadmium Chloride results in increased abundance of Cadmium] which results in decreased expression of EIF4ENIF1 mRNA (PMID 37236586)
- [Cadmium Chloride results in increased abundance of Cadmium] which results in decreased expression of EIF4G2 mRNA (PMID 28111341, 37236586)
- [Cadmium Chloride results in increased abundance of Cadmium] which affects the expression of EIF4G3 mRNA (PMID 28111341)
- [Cadmium Chloride results in increased abundance of Cadmium] which results in decreased expression of EIF4G3 mRNA (PMID 37325564)
- [Cadmium Chloride results in increased abundance of Cadmium] which affects the expression of EIF5 mRNA (PMID 28111341)
- [Cadmium Chloride results in increased abundance of Cadmium] which results in increased expression of EIF5 mRNA (PMID 37325564)
- [Cadmium Chloride results in increased abundance of Cadmium] which results in increased expression of EIF5A2 mRNA (PMID 37325564)
- [Cadmium Chloride results in increased abundance of Cadmium] which results in increased expression of EIF5B mRNA (PMID 28111341)
- [Cadmium Chloride results in increased abundance of Cadmium] which results in decreased expression of ELAVL1 mRNA (PMID 37236586)
- [Cadmium Chloride results in increased abundance of Cadmium] which results in decreased expression of ELF1 mRNA (PMID 28111341)
- [Cadmium Chloride results in increased abundance of Cadmium] which results in decreased expression of ELK4 mRNA (PMID 37236586)
- [Cadmium Chloride results in increased abundance of Cadmium] which results in decreased expression of ELL2 mRNA (PMID 37236586)
- [Cadmium Chloride results in increased abundance of Cadmium] which results in increased expression of ELMO3 mRNA (PMID 37236586)
- [Cadmium Chloride results in increased abundance of Cadmium] which results in decreased expression of ELN mRNA (PMID 37325564)
- [Cadmium Chloride results in increased abundance of Cadmium] which results in decreased expression of ELOC mRNA (PMID 37236586)
- [Cadmium Chloride results in increased abundance of Cadmium] which results in increased expression of ELOF1 mRNA (PMID 37236586)
- [Cadmium Chloride results in increased abundance of Cadmium] which results in increased expression of ELOVL1 mRNA (PMID 28111341, 37236586)
- [Cadmium Chloride results in increased abundance of Cadmium] which results in decreased expression of ELOVL3 mRNA (PMID 37236586)
- [Cadmium Chloride results in increased abundance of Cadmium] which results in increased expression of ELOVL3 mRNA (PMID 38382403)
- [Cadmium Chloride results in increased abundance of Cadmium] which results in decreased expression of ELOVL5 mRNA (PMID 37236586)
- [Cadmium Chloride results in increased abundance of Cadmium] which results in increased expression of ELOVL6 mRNA (PMID 37236586)
- [Cadmium Chloride results in increased abundance of Cadmium] which results in decreased expression of ELP2 mRNA (PMID 37236586)
- [Cadmium Chloride results in increased abundance of Cadmium] which results in increased expression of EMC1 mRNA (PMID 37236586)
- [Cadmium Chloride results in increased abundance of Cadmium] which results in increased expression of EMC10 mRNA (PMID 37236586)
- [Cadmium Chloride results in increased abundance of Cadmium] which results in decreased expression of EMC2 mRNA (PMID 37236586)
